Regulon: PrpR regulon
Organism: Shewanella pealeana ATCC 700345
Source: RegPrecise 3
Regulator type: Transcription factor
Regulation mode: repressor
Size: 5 genes in 1 operons
Method: comparative genomics reconstruction; positions are relative to the first gene's start codon
Biological process: Methylcitrate utilization
Effector: 2-methylcitrate
Regulator family: GntR/Others
Regulator locus tag: Spea_2323
Regulog: PrpR - Shewanellaceae

Regulated operons:
- prpR-prpB-prpC-acnD-prpF. Sites: TTTGTCGACAAT at -93 (score 5.5); ATTGTTGACTAT at -71 (score 4.5); ATTGTCGACAAT at -41 (score 5.9). Genes: prpR (Spea_2323): Propionate catabolism operon transcriptional regulator of GntR family; prpB (Spea_2322): Methylisocitrate lyase (EC 4.1.3.30); prpC (Spea_2321): 2-methylcitrate synthase (EC 2.3.3.5); acnD (Spea_2320): Aconitate hydratase, predicted 2-methylcitrate dehydratase FeS dependent (EC 4.2.1.79); prpF (Spea_2319): Aconitase accessory protein PrpF.
